Organism: Homo sapiens
Source: DisGeNet, disease

Members (3):
- ELANE, GFI1, TCIRG1

Category: Neutropenia, Severe Congenital, Autosomal Dominant 1